MNXR143250: Murein polymerizing transglycosylase 2 (three linked units)

Reaction: undecaprenyl diphosphate [side 1] + Three linked disacharide pentapeptide murein units (uncrosslinked, middle of chain) [side 2] = 2 H(+) [side 2] + Undecaprenyl-diphospho-N-acetylmuramoyl-(N-acetylglucosamine)-L-ala-D-glu-meso-2,6-diaminopimeloyl-D-ala-D-ala [side 1] + Two linked disacharide pentapeptide murein units (uncrosslinked, middle of chain) [side 2]
Mass and charge balanced. Transport between compartments.
Compounds:
- undecaprenyl diphosphate (MNXM1364680; chebi:53042), C55H92O7P2, charge 0, SMILES CC(C)=CCCC(C)=CCCC(C)=CCCC(C)=CCCC(C)=CCCC(C)=CCCC(C)=CCCC(C)=CCCC(C)=CCCC(C)=CCCC(C)=CCOP(=O)(O)OP(=O)(O)O
- Three linked disacharide pentapeptide murein units (uncrosslinked, middle of chain) (MNXM740231; biggM:murein5p5p5p), C120H186N24O63, charge -6, SMILES CC(=O)NC1=COC(CO)C(OC2OC(CO)C(OC3OC(CO)C(OC4OC(CO)C(OC5OC(CO)C(OC6OC(CO)C(O)C(O)C6NC(C)=O)C(OC(C)C(=O)NC(C)C(=O)NC(CCC(=O)[O-])C(=O)NC(CCCC([NH3+])C(=O)[O-])C(=O)NC(C)C(=O)NC(C)C(=O)[O-])C5NC(C)=O)C(O)C4NC(C)=O)C(OC(C)C(=O)NC(C)C(=O)NC(CCC(=O)[O-])C(=O)NC(CCCC([NH3+])C(=O)[O-])C(=O)NC(C)C(=O)NC(C)C(=O)[O-])C3NC(C)=O)C(O)C2NC(C)=O)C1OC(C)C(=O)NC(C)C(=O)NC(CCC(=O)[O-])C(=O)NC(CCCC([NH3+])C(=O)[O-])C(=O)NC(C)C(=O)NC(C)C(=O)[O-]
- H(+) (MNXM1; mnx:PROTON), H, charge 1, SMILES [H+]
- Undecaprenyl-diphospho-N-acetylmuramoyl-(N-acetylglucosamine)-L-ala-D-glu-meso-2,6-diaminopimeloyl-D-ala-D-ala (MNXM739668; biggM:uaagmda), C95H152N8O28P2, charge -4, SMILES CC(=O)NC1C(OC2C(CO)OC(OP(=O)([O-])OP(=O)([O-])OCC=C(C)CCC=C(C)CCC=C(C)CCC=C(C)CCC=C(C)CCC=C(C)CCC=C(C)CCC=C(C)CCC=C(C)CCC=C(C)CCC=C(C)C)C(NC(C)=O)C2OC(C)C(=O)NC(C)C(=O)NC(CCC(=O)[O-])C(=O)NC(CCCC([NH3+])C(=O)[O-])C(=O)NC(C)C(=O)NC(C)C(=O)[O-])OC(CO)C(O)C1O
- Two linked disacharide pentapeptide murein units (uncrosslinked, middle of chain) (MNXM741014; biggM:murein5p5p), C80H124N16O42, charge -4, SMILES CC(=O)NC1=COC(CO)C(OC2OC(CO)C(OC3OC(CO)C(OC4OC(CO)C(O)C(O)C4NC(C)=O)C(OC(C)C(=O)NC(C)C(=O)NC(CCC(=O)[O-])C(=O)NC(CCCC([NH3+])C(=O)[O-])C(=O)NC(C)C(=O)NC(C)C(=O)[O-])C3NC(C)=O)C(O)C2NC(C)=O)C1OC(C)C(=O)NC(C)C(=O)NC(CCC(=O)[O-])C(=O)NC(CCCC([NH3+])C(=O)[O-])C(=O)NC(C)C(=O)NC(C)C(=O)[O-]

The same reaction in each source database:
- BiGG MPTG2 (Murein polymerizing transglycosylase 2 (three linked units)): H+ [cytosol] + Undecaprenyl diphosphate [cytosol] + Three linked disacharide pentapeptide murein units (uncrosslinked, middle of chain) [periplasm] = Undecaprenyl-diphospho-N-acetylmuramoyl-(N-acetylglucosamine)-L-ala-D-glu-meso-2,6-diaminopimeloyl-D-ala-D-ala [cytosol] + Two linked disacharide pentapeptide murein units (uncrosslinked, middle of chain) [periplasm]
